Lipid-Induced Adaptations of the Pancreatic Beta-Cell to Glucotoxic Conditions Sustain Insulin Secretion
Lipid-Induced Adaptations of the Pancreatic Beta-Cell to Glucotoxic Conditions Sustain Insulin Secretion. Lucie Oberhauser, et al. Int J Mol Sci. 2022 Jan;23(1):324. PMC8745448, F1

Glucose-induced FFA partitioning in the β-cell. Inhibition of β-oxidation by glucose (Glc) redirect Lc-CoA to the GL/NEFA cycle. Condensation of glycerol-trisphosphate and Lc-CoA is mediated by the glycerol-3-phosphate O-acyltransferase (GPAT) to form lysophosphatidic acid (LPA). LPA is further acetylated into phosphatidic by the 1-acyl-sn-glycerol-3-phosphate acyltransferase (AGPAT). The phosphohydrolase activity of lipins on PA produces 1,2-DAG that is then converted to TAG by the diacylglycerol O-acyltransferase (DGAT). TAG is sequentially hydrolyzed to 1/2,3-DAG, MAG, and finally glycerol by the adipose triglyceride lipase (ATGL), the hormone-sensitive lipase (HSL), and the MAG lipase (MAGL). MAG can also be hydrolyzed to glycerol by the α/β -hydrolase domain-containing 6 lipase (ABHD6—plasma membrane-bound enzyme). G3P can be directly converted to glycerol via the glycerol-3-phosphate phosphatase (G3PP) as a mechanism of gluco-detoxification. The triggering pathway of insulin secretion is shown in blue. Activation of FFAR1 further enhances insulin secretion, as shown in green.

Text mining of the figure suggests these Homo sapiens genes: CD36, ABHD6, MAG, LPA, GAA, FFAR1
